# GRB2-PTPN11 complex

Organism: Homo sapiens
Source: CORUM
Cell line: in vitro
Purification: coimmunoprecipitation
Reference: PMID 8943348

In summary, the data demonstrate that activation of the PDGFRA leads to phosphorylation of SHP-2 at Y580, which appears to trigger the formation of a complex between Grb2 and SHP-2. In addition, SHP-2 binds the activated PDGFRA directly, whereas Grb2 binds indirectly, via SHP-2.

Subunits (2):
- GRB2 (growth factor receptor bound protein 2): Growth factor receptor-bound protein 2
- PTPN11 (protein tyrosine phosphatase non-receptor type 11): Tyrosine-protein phosphatase non-receptor type 11

Synonyms: GRB2-SHP-2 complex, PDGF stimulated
Functions: cell surface receptor protein tyrosine kinase signaling pathway
